A lipid-related gene of Homo sapiens (LIPID MAPS Proteome Database).

EC Number: 6.4.1.2
Summary: Acetyl-CoA carboxylase (ACC) is a complex multifunctional enzyme system. ACC is a biotin-containing enzyme which catalyzes the carboxylation of acetyl-CoA to malonyl-CoA, the rate-limiting step in fatty acid synthesis. ACC-beta is thought to control fatty acid oxidation by means of the ability of malonyl-CoA to inhibit carnitine-palmitoyl-CoA transferase I, the rate-limiting step in fatty acid uptake and oxidation by mitochondria. ACC-beta may be involved in the regulation of fatty acid oxidation, rather than fatty acid biosynthesis. There is evidence for the presence of two ACC-beta isoforms. [provided by RefSeq, Jul 2008]
Biophysicochemical Properties: Kinetic parameters: KM=120 uM for ATP ; KM=110 uM for ATP (isoform 2) ; KM=58 uM for acetyl-CoA ; KM=94 uM for acetyl-CoA (isoform 3) ; KM=6.5 mM for NaHCO3 (isoform 3) ; KM=3.0 mM for NaHCO(3) ;
Catalytic Activity: ATP + acetyl-CoA + HCO(3)(-) = ADP + phosphate + malonyl-CoA. {ECO
Catalytic Activity: ATP + biotin-[carboxyl-carrier-protein] + CO(2) = ADP + phosphate + carboxy-biotin-[carboxyl-carrier- protein].
Cofactor: Name=Mn(2+); Xref=ChEBI
Cofactor: Name=biotin; Xref=ChEBI
Enzyme Regulation: Activity is increased by oligomerization. Activated by citrate. Citrate and MID1IP1 promote oligomerization. Inhibited by malonyl-CoA. {ECO
Function: Catalyzes the ATP-dependent carboxylation of acetyl-CoA to malonyl-CoA. Carries out three functions: biotin carboxyl carrier protein, biotin carboxylase and carboxyltransferase. Involved in inhibition of fatty acid and glucose oxidation and enhancement of fat storage (By similarity). May play a role in regulation of mitochondrial fatty acid oxidation through malonyl- CoA-dependent inhibition of carnitine palmitoyltransferase 1 (By similarity). {ECO
Pathway: Lipid metabolism; malonyl-CoA biosynthesis; malonyl-CoA from acetyl-CoA
Ptm: Phosphorylated by AMPK, leading to inactivation of the enzyme. Required for the maintenance of skeletal muscle lipid and glucose homeostasis (By similarity).
Similarity: Contains 1 ATP-grasp domain. {ECO
Similarity: Contains 1 biotin carboxylation domain.
Similarity: Contains 1 biotinyl-binding domain.
Similarity: Contains 1 carboxyltransferase domain.
Subcellular Location: Mitochondrion . Nucleus . Endomembrane system. Note=May associate with membranes.
Subunit: Monomer, homodimer, and homotetramer. Can form filamentous polymers. Interacts with MID1IP1; interaction with MID1IP1 promotes oligomerization and increases its activity.
Tissue Specificity: Widely expressed with highest levels in heart, skeletal muscle, liver, adipose tissue, mammary gland, adrenal gland and colon (PubMed:9099716). Isoform 3 is expressed in skeletal muscle, adipose tissue and liver (at protein level) (PubMed:19190759). Isoform 3 is detected at high levels in adipose tissue with lower levels in heart, liver, skeletal muscle and testis (PubMed:19190759). {ECO
KEGG pathways: AMPK signaling pathway; Adipocytokine signaling pathway
GO function: ATP binding (IEA); acetyl-CoA carboxylase activity (IDA); biotin binding (IEA); biotin carboxylase activity (IEA); metal ion binding (IEA)
GO process: acetyl-CoA metabolic process (IDA); biotin metabolic process (TAS); carnitine shuttle (TAS); cellular lipid metabolic process (TAS); energy reserve metabolic process (TAS); fatty acid biosynthetic process (IEA); malonyl-CoA biosynthetic process (IEA); positive regulation of cellular metabolic process (TAS); protein homotetramerization (IDA); response to drug (IEA); response to organic cyclic compound (IEA); small molecule metabolic process (TAS); vitamin metabolic process (TAS); water-soluble vitamin metabolic process (TAS)
GO component: cytosol (TAS); mitochondrial outer membrane (TAS); mitochondrion (IDA); nucleus (IDA)
Domains: ATP-grasp fold; ATP-grasp fold, subdomain 1; ATP-grasp fold, subdomain 2; Acetyl-CoA carboxylase, central domain; Acetyl-coenzyme A carboxyltransferase, C-terminal; Acetyl-coenzyme A carboxyltransferase, N-terminal; Biotin carboxylase, C-terminal; Biotin carboxylation domain; Biotin/lipoyl attachment; Carbamoyl-phosphate synthase, large subunit, N-terminal; Carbamoyl-phosphate synthetase large subunit-like, ATP-binding domain; Carboxyl transferase; ClpP/crotonase-like domain; Pre-ATP-grasp domain; Rudiment single hybrid motif; Single hybrid motif

Together, these records describe ACACB, acetyl-CoA carboxylase beta (Homo sapiens).